Reaction: L-asparagine = L-Asparagine_biomass
Not balanced or not checked.
Compounds:
- L-asparagine (MNXM1107821; chebi:58048), C4H8N2O3, charge 0, SMILES NC(=O)C[C@H]([NH3+])C(=O)[O-]
- L-Asparagine_biomass (MNXM527736; seedM:cpd29801)

The same reaction in each source database:
- ModelSEED: L-Asparagine = L-Asparagine_biomass

Names: R_Bc26

Source identifiers: ModelSEED rxn34293
MetaNetX MNXR180625
